Compound: Militarinone D
KEGG compound C12332

## Properties
- Formula: C26H31NO4
- Exact mass: 421.2253
- Mol weight: 421.53

## Cross-references
- PubChem: 582722
- ChEBI: 31853
- KNApSAcK: C00041674
- NIKKAJI: J1.889.853E
